EC 3.4.22.15: cathepsin L (BRENDA) (part 5 of 22)

Substrates and products (continued):
- benzyloxycarbonyl-Phe-Arg-7-amido-4-methylcoumarin + H2O -> benzyloxycarbonyl-Phe-Arg + 7-amino-4-methylcoumarin; Homo sapiens, Rattus norvegicus, Gadus chalcogrammus, Helicoverpa armigera, Mus musculus, Trypanosoma brucei, Fasciola gigantica [Bocock 2003, Caserman 2006, Ohshita 2006, Vicik 2006, Hu 2007b, Liu 2006a, Novinec 2007, Chowdhury 2008, Funkelstein 2008, Fairhead 2008b, Lecaille 2007, Mihelic 2008, Yadav 2008, Ito 2009, Shah 2008, Park 2009, Ramalho 2014, Pietra 2014, Steverding 2012, Sansri 2015]
- benzyloxycarbonyl-Phe-Arg-7-amido-4-methylcoumarin + H2O -> benzyloxycarbonyl-Phe-Arg + 7-amino-4-methylcoumarin (100% activity); Hypophthalmichthys molitrix, Decapterus maruadsi [Liu 2006b, Zhong 2012]
- benzyloxycarbonyl-Phe-Arg-7-amido-4-methylcoumarin + H2O -> benzyloxycarbonyl-Phe-Arg + 7-amino-4-methylcoumarin (most efficient substrate); Patiria pectinifera [Lee 2012]
- benzyloxycarbonyl-Phe-Arg-7-amido-4-methylcoumarin + H2O -> benzyloxycarbonyl-Phe-Arg + 7-amino-4-methylcoumarin (preferred substrate); Fasciola gigantica [Sansri 2013]
- benzyloxycarbonyl-Phe-Arg-7-amido-4-methylcoumarin + H2O -> benzyloxycarbonyl-Phe-Arg + 7-amino-4-methylcoumarin (substrate for both cathepsin L and cathepsin B); Homo sapiens, Rattus norvegicus [Takahashi 2009]
- benzyloxycarbonyl-Phe-Val-Arg-4-methylcoumarin 7-amide + H2O -> ?; Oryctolagus cuniculus [Maciewicz 1988a]
- benzyloxycarbonyl-Val-Val-Arg-7-amido-4-methylcoumarin + H2O -> benzyloxycarbonyl-Val-Val-Arg + 7-amino-4-methylcoumarin; Patiria pectinifera [Lee 2012]
- Bovine serum albumin + H2O -> (not stated); Taenia solium [Leon-Janampa 2019]
- Bovine serum albumin + H2O -> ?; Clonorchis sinensis [Ma 2019]
- cathepsin D + H2O -> ?; Homo sapiens [Zheng 2008]
- Cbz-Phe-Arg-7-amido-4-methylcoumarin + H2O -> Cbz-Phe-Arg + 7-amino-4-methylcoumarin; Homo sapiens [Torkar 2013]
- CCAAT-displacement protein/cut homeobox protein + H2O -> p90 isoform of CCAAT-displacement protein/cut homeobox protein + p110 isoform of CCAAT-displacement protein/cut homeobox protein + ?; Homo sapiens [Goulet 2006]
- CCALNNGGGALVPRGSGTAK-(5-carboxyfluorescein)-NH2 + H2O -> ?; Homo sapiens [See 2009]
- Collagen + H2O -> ?; Oryctolagus cuniculus, Rattus norvegicus [Maciewicz 1988a, Maciewicz 1985, Mason 1984, Kirschke 1977, Mason 1982]
- Collagen + H2O -> ? (conversion of cross-linked beta-chain dimers into uncross-linked alpha-chain monomers); Rattus norvegicus [Reddy 1992]
- Collagen + H2O -> ? (selective cleavage of terminal peptides leads to conversion of beta- and higher components mainly to alpha-chains); Rattus norvegicus [Kirschke 1982]
- Collagen + H2O -> ? (substrate for cathepsin L mutant A205L); Homo sapiens [Lecaille 2007]
- CV-(L-Phe-Arg)2 + H2O -> ?; Homo sapiens [Sever 2007]
- D-Val-Leu-Arg-7-amido-4-methylcoumarin + H2O -> D-Val-Leu-Arg + 7-amino-4-methylcoumarin; Fasciola hepatica, Fasciola gigantica [Norbury 2011]
- D-Val-Leu-Lys-7-amido-4-methylcoumarin + H2O -> D-Val-Leu-Lys + 7-amino-4-methylcoumarin; Homo sapiens [Ayesa 2009]
- dynamin + H2O -> ? (CatL is highly reactive toward recombinant dynamin at pH 5.0 and 6.0); Homo sapiens [Sever 2007]
- Elastin + H2O -> ? (the enzyme shows distinctive preferences in degrading elastins from bovine neck ligament, aorta, and lung); Homo sapiens [Novinec 2007]
- Elastin + H2O -> ? (tritiated elastin); Homo sapiens [Mason 1986b]
- endorepellin + H2O -> anti-apoptotic C-terminal fragment of endorepellin + ? (recombinant endorepellin is an in vitro substrate); Homo sapiens [Cailhier 2008]
- epidermal growth factor receptor + H2O -> ?; Rattus norvegicus [Hiwasa 1988]
- FabA antibody + H2O -> ? (model protein, determination of fragments compared to the recombinant murine enzyme); Cricetulus griseus [Luo 2019]
- fibronectin + H2 -> ? (product: enzyme cleaves fibronectin to produce two bands); Clostridioides difficile, Clostridioides difficile 79-685 [Janoir 2007]
- Fibronectin + H2O -> ?; Homo sapiens, Clostridioides difficile [Yang 2007, ChapetonMontes 2011]
- gamma-globulin + H2O -> ?; Aphis gossypii [Deraison 2004]
- Gelatin + H2O -> ?; Oryctolagus cuniculus, Papio ursinus, Ovis aries, Homo sapiens, Mus musculus, Clonorchis sinensis [Maciewicz 1985, Coetzer 1995, Pike 1992, Klose 2006, Urbich 2005, Ma 2019, BRENDA reference 755110]
- Gelatin + H2O -> ? (low activity); Oryctolagus cuniculus [Maciewicz 1988a]
- Glucagon + H2O -> ?; Rattus norvegicus [Kirschke 1977]
- glycogen phosphorylase + H2O -> ?; Paramecium tetraurelia [V÷lkel 1996]
- H2N-Abz-DLVGDVRLAGV-3-nitroYA-CONH2 + H2O -> ?; Homo sapiens [Diederich 2009]
- Hemoglobin + H2O -> ?; Rattus norvegicus, Oncorhynchus keta, Oryctolagus cuniculus, Agama stellio stellio [Kirschke 1977, Reddy 1992, Yamashita 1990, Mason 1982, Al-Jassabi 2000]
- histone + H2O -> ?; Rattus norvegicus [Kirschke 1977]
- insulin + H2O -> ?; Rattus norvegicus [Kooistra 1982, Kirschke 1977]
- Insulin B-chain + H2O -> ?; Agama stellio stellio [Al-Jassabi 2000]
- Insulin B-chain + H2O -> ? (main cleavage sites: Glu13-Ala14 and Tyr26-Thr27, minor cleavage sites: Val2-Asn3, Asn3-Gln4, Cys7-Glu8, Tyr16-Leu17, Leu17-Val18); Oncorhynchus keta [Yamashita 1990]
- Insulin B-chain + H2O -> ? (preferential cleavage at: Glu13-Ala14, Leu17-Val18, and Tyr26-Thr27); Mus musculus [Gal 1986]
- insulin receptor + H2O -> ?; Homo sapiens [Yang 2007]
- insulin-like growth factor-1 receptor + H2O -> ?; Homo sapiens [Yang 2007]
- kininogen + H2O -> kinin + ?; Homo sapiens [Puzer 2004]
- L-Ala-L-Ala-L-Phe-7-amido-4-methylcoumarin + H2O -> L-Ala-L-Ala-L-Phe + 7-amino-4-methylcoumarin (28.66% activity compared to benzyloxycarbonyl-L-Phe-L-Arg-7-amido-4-methylcoumarin); Misgurnus mizolepis [Ahn 2010]
- L-arginine 7-amido-4-methylcoumarin + H2O -> ? (very poor substrate); Apostichopus japonicus [Zhu 2008a]
- L-lactate dehydrogenase + H2O -> ?; Rattus norvegicus [Ohshita 2006]
- L-Leu-L-Arg-7-amido-4-methylcoumarin + H2O -> L-Leu-L-Arg + 7-amino-4-methylcoumarin; Homo sapiens [Adams-Cioaba 2011]
- L-Phe-L-Arg-7-amido-4-methylcoumarin + H2O -> L-Phe-L-Arg + 7-amino-4-methylcoumarin; Trypanosoma brucei, Fasciola gigantica [Costa 2012, Norbury 2011]
- L-Phe-L-Arg-7-amido-4-methylcoumarin + H2O -> L-Phe-L-Arg + 7-amino-4-methylcoumarin (preferred substrate for isoform CatL5); Fasciola hepatica [Norbury 2011]
- L-Pro-L-Phe-L-Arg-7-amido-4-methylcoumarin + H2O -> L-Pro-L-Phe-L-Arg + 7-amino-4-methylcoumarin; Fasciola hepatica, Fasciola gigantica [Norbury 2011]
- L-pyroglutamyl-L-Phe-Leu-p-nitroanilide + H2O -> J2 L-pyroglutamyl-L-Phe-Leu + p-nitroaniline; Meloidogyne incognita [Shingles 2007]
- L-pyroglutamyl-L-Phe-Leu-p-nitroanilide + H2O -> L-pyroglutamyl-L-Phe-Leu + p-nitroaniline; Meloidogyne incognita [Shingles 2007]
- L-Val-L-Leu-L-Arg-7-amido-4-methylcoumarin + H2O -> L-Val-L-Leu-L-Arg + 7-amino-4-methylcoumarin; Trypanosoma brucei [Costa 2012]
- laminin + H2 -> ?; Clostridioides difficile, Clostridioides difficile 79-685 [Janoir 2007]
- Leu-Trp-Met-Arg-Phe-Ala + H2O -> Leu-Trp-Met + Arg-Phe-Ala; Rattus norvegicus [Marks 1987]
- Leu-Tyr-7-amido-4-methylcoumarin + H2O -> Leu-Tyr + 7-amino-4-methylcoumarin; Spodoptera frugiperda [Johnson 2005]
- methionine enkephalin-Arg-Arg + H2O -> ?; Rattus norvegicus [Ishidoh 1987]
- methionine enkephalin-Arg-Phe + H2O -> ?; Rattus norvegicus [Ishidoh 1987, Marks 1987]
- myosin + H2O -> ?; Oryctolagus cuniculus [Okitani 1980]
- myosin heavy chain + H2O -> ?; Gadus chalcogrammus [Hu 2007b]
- N-acetyl-Phe-Arg-7-amido-4-trifluoromethylcoumarin + H2O -> N-acetyl-Phe-Arg + 7-amino-4-trifluoromethylcoumarin; Rattus norvegicus [Wang 2013]
- N-benzyloxycarbonyl-L-Phe-L-Arg-7-amido-4-methylcoumarin + H2O -> N-benzyloxycarbonyl-L-Phe-L-Arg + 7-amino-4-methylcoumarin; Homo sapiens [Higgins 2010]
- N-benzyloxycarbonyl-Phe-Arg-2-(4-methoxynaphthylamide) + H2O -> N-benzyloxycarbonyl-Phe-Arg + 4-methoxy-2-naphthylamine; Homo sapiens [Urbich 2008]
- N-benzyloxycarbonyl-Phe-Arg-7-amido-4-methylcoumarin + H2O -> N-benzyloxycarbonyl-Phe-Arg + 7-amino-4-methylcoumarin; Homo sapiens [Tamhane 2016]
- N-carbobenzoxy-L-arginine-L-arginine 7-amido-4-methylcoumarin + H2O -> ? (7% of the activity with N-carbobenzoxy-L-phenylalanine-L-arginine 7-amido-4-methylcoumarin); Apostichopus japonicus [Zhu 2008a]
- N-carbobenzoxy-L-phenylalanine-L-arginine 7-amido-4-methylcoumarin + H2O -> ?; Apostichopus japonicus [Zhu 2008a]
- N2-benzoyl-L-argininamide + H2O -> NH3 + N2-benzoyl-L-arginine; Rattus norvegicus [Kirschke 1977]
- Nalpha-benzoyl-L-Arg 2-naphthylamide + H2O -> Nalpha-benzoyl-L-Arg + 2-naphthylamine; Rattus norvegicus [Kirschke 1977]
- Nalpha-benzyloxycarbonyl-L-Phe-L-Arg-7-amido-4-methylcoumarin + H2O -> Nalpha-benzyloxycarbonyl-L-Phe-L-Arg + 7-amino-4-methylcoumarin; Trypanosoma theileri [Rodrigues 2010]
- Nipah virus fusion protein + H2O -> ? (cathepsin L specifically converts Nipah virus fusion protein to a mature and fusogenic form); Mus musculus [Pager 2006]
- no activity with human immunoglobulin; products: (not stated); Taenia solium [Leon-Janampa 2019]
- phosphorylase a + H2O -> ?; Paramecium tetraurelia [V÷lkel 1996]
- precursor form 77IL-8 of interleukin-8 + H2O -> precursor form 72IL-8 of interleukin-8 + ? (cleavage between Arg5 and Ser6); Homo sapiens [Ohashi 2003]
- pro-dipeptidyl peptidase I -> ? (cleavage at K133); Homo sapiens [Dahl 2001]
- pro-neuropeptide Y + H2O -> neuropeptide Y + ? (cathepsin L cleaves pro-neuropeptide Y (1-70) to generate neuropeptide Y-Gly (1-38) and the COOH-terminal peptide fragment (39-70)); Mus musculus [Funkelstein 2008]
- Pro-Phe-Arg-4-methylcoumarin 7-amide + H2O -> ?; Cyprinus carpio [Aranishi 1997]
- Pro-Phe-Arg-4-methylcoumarin 7-amide + H2O -> Pro-Phe-Arg + 7-amino-4-methylcoumarin; Spodoptera frugiperda [Johnson 2005]
- procathepsin L + H2O -> cathepsin L + ? (autoactivation); Homo sapiens [Fairhead 2008a]
- serum albumin + H2O -> ?; Paramecium tetraurelia, Oncorhynchus keta, Agama stellio stellio [V÷lkel 1996, Yamashita 1990, Al-Jassabi 2000]
- soluble type I collagen + H2O -> ? (kinetics of collagen binding to cathepsin L, overview. The enzyme cleaves after residue Gln24, the recognition sequence is Gly-Phe-Gln-/-Gly-Pro-Pro (corresponding to positions P3 to P3')); Homo sapiens [Korenc 2015]
- succinyl-Ala-Phe-Lys-4-methylcoumarin 7-amide + H2O -> ?; Oryctolagus cuniculus [Mason 1984]
- succinyl-Ala-Phe-Lys-4-methylcoumarin 7-amide + H2O -> succinyl-Ala-Phe-Lys + 7-amino-4-methylcoumarin; Spodoptera frugiperda [Johnson 2005]
- succinyl-Leu-Leu-Val-Tyr-7-amido-4-methylcoumarin + H2O -> succinyl-Leu-Leu-Val-Tyr + 7-amino-4-methylcoumarin; Spodoptera frugiperda [Johnson 2005]
- succinyl-Tyr-Met-2-naphthylamide + H2O -> ?; Rattus norvegicus [Katunuma 1985]
- surimi protein + H2O -> ?; Hypophthalmichthys molitrix [Liu 2006b]
- tert-butoxycarbonyl-Arg-Arg-methylcoumarin 7-amide + H2O -> tert-butoxycarbonyl-Arg-Arg + 7-amino-4-methylcoumarin; Spodoptera frugiperda [Johnson 2005]
- tert-butoxycarbonyl-Arg-Val-Arg-Arg-methylcoumarin 7-amide + H2O -> tert-butoxycarbonyl-Arg-Val-Arg-Arg + 7-amino-4-methylcoumarin; Spodoptera frugiperda [Johnson 2005]
- tert-butoxycarbonyl-Val-Pro-Arg-methylcoumarin 7-amide + H2O -> tert-butoxycarbonyl-Val-Pro-Arg + 7-amino-4-methylcoumarin; Spodoptera frugiperda [Johnson 2005]
- tert-butyloxycarbonyl-Gln-Ala-Arg-7-amido-4-methylcoumarin + H2O -> tert-butyloxycarbonyl-Gln-Ala-Arg + 7-amino-4-methylcoumarin; Gadus chalcogrammus [Hu 2007b]
- tert-butyloxycarbonyl-L-Ala-Gly-L-Pro-L-Arg-7-amido-4-methylcoumarin + H2O -> tert-butyloxycarbonyl-L-Ala-Gly-L-Pro-L-Arg + 7-amino-4-methylcoumarin; Fasciola hepatica, Fasciola gigantica [Norbury 2011]
- tert-butyloxycarbonyl-L-Asp-L-Pro-L-Arg-7-amido-4-methylcoumarin + H2O -> tert-butyloxycarbonyl-L-Asp-L-Pro-L-Arg + 7-amino-4-methylcoumarin; Fasciola hepatica, Fasciola gigantica [Norbury 2011]
- tert-butyloxycarbonyl-L-Val-L-Leu-L-Lys-7-amido-4-methylcoumarin + H2O -> tert-butyloxycarbonyl-L-Val-L-Leu-L-Lys + 7-amino-4-methylcoumarin; Fasciola hepatica, Fasciola gigantica [Norbury 2011]
- tert-butyloxycarbonyl-L-Val-L-Pro-L-Arg-7-amido-4-methylcoumarin + H2O -> tert-butyloxycarbonyl-L-Val-L-Pro-L-Arg + 7-amino-4-methylcoumarin; Fasciola hepatica, Fasciola gigantica [Norbury 2011]
- tert-butyloxycarbonyl-Val-Leu-Lys-4-methylcoumarin 7-amide + H2O -> ?; Cyprinus carpio [Aranishi 1997]
- tert-butyloxycarbonyl-Val-Leu-Lys-7-amido-4-methylcoumarin + H2O -> tert-butyloxycarbonyl-Val-Leu-Lys + 7-amino-4-methylcoumarin (1% activity compared to benzyloxycarbonyl-Phe-Arg-7-amido-4-methylcoumarin); Hypophthalmichthys molitrix [Liu 2006b]
- the enzyme performs autocatalytic cleavage; products: (not stated); Homo sapiens [Sosnowski 2016]
- thyroglobulin type-1 domain + H2O -> ? (the thyroglobulin type-1 domain is a protein module that occurs in a variety of secreted and membrane proteins and is recognised as a potent inhibitor of cysteine proteases. Nevertheless, at high enzyme and inhibitor concentrations in the mircomolar range cathepsin L degrades thyroglobulin type-1 domain); Homo sapiens [Meh 2005]
- tosyl-Gly-L-Pro-L-Arg-7-amido-4-methylcoumarin + H2O -> tosyl-Gly-L-Pro-L-Arg + 7-amino-4-methylcoumarin; Fasciola hepatica [Norbury 2011]
- tosyl-Gly-L-Pro-L-Arg-7-amido-4-methylcoumarin + H2O -> tosyl-Gly-L-Pro-L-Arg + 7-amino-4-methylcoumarin (preferred substrate for isoform CatL1G); Fasciola gigantica [Norbury 2011]
- Type I collagen + H2O -> ?; Mus musculus, Homo sapiens [Spira 2007]
- Tyr-Gly-Gly-Phe-Leu + H2O -> Tyr-Gly + Gly-Phe-Leu; Rattus norvegicus [Marks 1987]
- Tyr-Gly-Gly-Phe-Leu-Arg + H2O -> Tyr-Gly + Gly-Phe-Leu-Arg; Rattus norvegicus [Marks 1987]
- Tyr-Gly-Gly-Phe-Leu-Arg-Arg + H2O -> Tyr-Gly + Gly-Phe-Leu-Arg-Arg; Rattus norvegicus [Marks 1987]
- Tyr-Gly-Gly-Phe-Leu-Arg-Arg-Ile + H2O -> Tyr-Gly + Gly-Phe-Leu-Arg-Arg-Ile; Rattus norvegicus [Marks 1987]
- Tyr-Gly-Gly-Phe-Met + H2O -> Tyr-Gly + Gly-Phe-Met; Rattus norvegicus [Marks 1987]
- Tyr-Gly-Gly-Phe-Met-Arg-Arg + H2O -> Tyr-Gly + Gly-Phe-Met-Arg-Arg; Rattus norvegicus [Ishidoh 1987, Marks 1987]
- Tyr-Gly-Gly-Phe-Met-Arg-Gly-Leu + H2O -> ? (cleavage sites Gly-Gly and Met-Arg); Rattus norvegicus [Marks 1987]
- Tyr-Gly-Gly-Phe-Met-Arg-Phe + H2O -> ? (cleavage sites: Gly-Gly and Met-Arg); Rattus norvegicus [Marks 1987]
- Tyr-Gly-Gly-Phe-Met-Arg-Phe-NH2 + H2O -> ? (cleavage sites Gly-Gly and Met-Arg); Rattus norvegicus [Marks 1987]
- Tyr-Gly-Gly-Phe-Met-NH2 + H2O -> Tyr-Gly + Gly-Phe-Met-NH2; Rattus norvegicus [Ishidoh 1987, Marks 1987]
- vitronectin + H2 -> ?; Clostridioides difficile, Clostridioides difficile 79-685 [Janoir 2007]
- Z-Phe-Arg-7-amido-4-methyl-coumarin + H2O -> ? (5 microM, pH 6.5, 28°C); Homo sapiens [dos Reis 2008]
- Z-Phe-Arg-7-amido-4-methylcoumarin + H2O -> Z-Phe-Arg + 7-amino-4-methylcoumarin; Homo sapiens, Rattus norvegicus [Irie 2008a, Irie 2008b, Irie 2008c, Irie 2008d]
- Z-Val-Val-Arg-AMC + H2O -> Z-Val-Val-Arg + 7-amino-4-methylcoumarin (a cathepsin L-specific substrate); Homo sapiens [Pranjol 2019]

References:
[Maciewicz 1988a] Maciewicz, R.A.; Etherington, D.J. A comparison of four cathepsins (B, L, N and S) with collagenolytic activity from rabbit spleen (1988), Biochem. J., 256, 433-440.
[Hiwasa 1988] Hiwasa, T.; Sakiyama, S.; Yokoyama, S.; Ha, J.M.; Fujita, J.; Noguchi, S.; Bando, Y.; Kominami, E.; Katunuma, N. Inhibition of cathepsin L-induced degradation of epidermal growth factor receptors by c-Ha-ras gene products (1988), Biochem. Biophys. Res. Commun., 151, 78-85.
[Ishidoh 1987] Ishidoh, K.; Towatari, T.; Imajoh, S.; Kawasaki, H.; Kominami, E.; Katunuma, N.; Suzuki, K. Molecular cloning and sequencing of cDNA for rat cathepsin L (1987), FEBS Lett., 223, 69-73.
[Marks 1987] Marks, N.; Berg, M.J. Rat brain cathepsin L: characterization and differentiation from cathepsin B utilizing opioid peptides (1987), Arch. Biochem. Biophys., 259, 131-143.
[Gal 1986] Gal, S.; Gottesman, M.M. The major excreted protein (MEP) of transformed mouse cells and cathepsin L have similar protease specificity (1986), Biochem. Biophys. Res. Commun., 139, 156-162.
[Mason 1986b] Mason, R.W.; Johnson, D.A.; Barrett, A.J.; Chapman, H.A. Elastinolytic activity of human cathepsin L (1986), Biochem. J., 233, 925-927.
[Maciewicz 1985] Maciewicz, R.A.; Etherington, D.J. Separation of cathepsins B, L, N and S from rabbit spleen (1985), Biochem. Soc. Trans., 13, 1169-1170.
[Mason 1984] Mason, R.W.; Taylor, M.A.J.; Etherington, D.J. The purification and properties of cathepsin L from rabbit liver (1984), Biochem. J., 217, 209-217.
[Kooistra 1982] Kooistra, T.; Millard, P.C.; Lloyd, J.B. Role of thiols in degradation of proteins by cathepsins (1982), Biochem. J., 204, 471-477.
[Kirschke 1982] Kirschke, H.; Kembhavi, A.A.; Bohley, P.; Barrett, A.J. Action of rat liver cathepsin L on collagen and other substrates (1982), Biochem. J., 201, 376-372.
[Aranishi 1997] Aranishi, F.; Ogata, H.; Hara, K.; Osatomi, K.; Ishihara, T.M. Purification and characterization of cathepsin L from hepatopancreas of carp Cyprinus carpio (1997), Comp. Biochem. Physiol. B, 118, 531-537.
[Okitani 1980] Okitani, A.; Matsukura, U.; Kato, H.; Fujimaki, M. Purification and some properties of a myofibrillar protein-degrading protease, cathepsin L, from rabbit skeletal muscle (1980), J. Biochem., 87, 1133-1143.
[Kirschke 1977] Kirschke, H.; Langner, J.; Wiederanders, B.; Ansorge, S.; Bohley, P. Cathepsin L. A new proteinase from rat-liver lysosomes (1977), Eur. J. Biochem., 74, 293-301.
[Coetzer 1995] Coetzer, T.H.T.; Dennehy, K.M.; Pike, R.N.; Dennison, C. Baboon (Papio ursinus) cathepsin L: purification, characterization and comparison with human and sheep cathepsin L (1995), Comp. Biochem. Physiol. B, 112, 429-439.
[Katunuma 1985] Katunuma, N.; Kominami, E. Lysosomal sequestration of cytosolic enzymes and lysosomal thiol cathepsins (1985), Adv. Enzyme Regul., 23, 159-168.
[V÷lkel 1996] V÷lkel, H.; Kurz, U.; Linder, J.; Klumpp, S.; Gnau, V.; Jung, G.; Schultz, J.E. Cathepsin L is an intracellular and extracellular protease in Paramecium tetraurelia. Purification, cloning, sequencing and specific inhibition by its expressed propeptide (1996), Eur. J. Biochem., 238, 198-206.
[Reddy 1992] Reddy, C.K.; Dhar, S.C. Purification and characterization of collagenolytic property of renal cathepsin L from arthritic rat (1992), Int. J. Biochem., 24, 1465-1473.
[Yamashita 1990] Yamashita, M.; Konagaya, S. Purification and characterization of cathepsin I from the white muscle of chum salmon, Oncorhynchus keta (1990), Comp. Biochem. Physiol. B, 96, 247-252.
[Pike 1992] Pike, R.N.; Coetzer, T.H.T.; Dennison, C. Proteolytic active complexes of cathepsin L and a cysteine proteinase inhibitor. Purification and demonstration of their formation in vitro (1992), Arch. Biochem. Biophys., 294, 623-629.
[Mason 1982] Mason, R.W.; Taylor, M.A.J.; Etherington, D.J. Purification and characterisation of collagenolytic cathepsins from rabbit liver (1982), FEBS Lett., 146, 33-36.
[Dahl 2001] Dahl, S.W.; Halkier, T.; Lauritzen, C.; Dolenc, I.; Pedersen, J.; Turk, V.; Turk, B. Human recombinant Pro-dipeptidyl peptidase I (cathepsin C) can be activated by cathepsins L and S but not by autocatalytic processing (2001), Biochemistry, 40, 1671-1678.
[Al-Jassabi 2000] Al-Jassabi, S. Purification and characterization of cathepsin L from skeletal muscle of the lizard Agama stellio stellio (2000), Biochemistry (Moscow), 65, 959-962.
[Ohashi 2003] Ohashi, K.; Naruto, M.; Nakaki, T.; Sano, E. Identification of interleukin-8 converting enzyme as cathepsin L (2003), Biochim. Biophys. Acta, 1649, 30-39.
[Bocock 2003] Bocock, J.P.; Edgell, C.J.; Marr, H.S.; Erickson, A.H. Human proteoglycan testican-1 inhibits the lysosomal cysteine protease cathepsin L (2003), Eur. J. Biochem., 270, 4008-4015.
[Klose 2006] Klose, A.; Zigrino, P.; Dennhoefer, R.; Mauch, C.; Hunzelmann, N. Identification and discrimination of extracellularly active cathepsins B and L in high-invasive melanoma cells (2006), Anal. Biochem., 353, 57-62.
[Puzer 2004] Puzer, L.; Cotrin, S.S.; Alves, M.F.; Egborge, T.; Araujo, M.S.; Juliano, M.A.; Juliano, L.; Broemme, D.; Carmona, A.K. Comparative substrate specificity analysis of recombinant human cathepsin V and cathepsin L (2004), Arch. Biochem. Biophys., 430, 274-283.
[Johnson 2005] Johnson, G.D.; Jiang, W. Characterization of cathepsin L secreted by Sf21 insect cells (2005), Arch. Biochem. Biophys., 444, 7-14.
[Meh 2005] Meh, P.; Pavsic, M.; Turk, V.; Baici, A.; Lenarcic, B. Dual concentration-dependent activity of thyroglobulin type-1 domain of testican: specific inhibitor and substrate of cathepsin L (2005), Biol. Chem., 386, 75-83.
[Deraison 2004] Deraison, C.; Darboux, I.; Duportets, L.; Gorojankina, T.; Rahbe, Y.; Jouanin, L. Cloning and characterization of a gut-specific cathepsin L from the aphid Aphis gossypii (2004), Insect Mol. Biol., 13, 165-177.
[Urbich 2005] Urbich, C.; Heeschen, C.; Aicher, A.; Sasaki, K.; Bruhl, T.; Farhadi, MR.; Vajkoczy, P.; Hofmann, W.K.; Peters, C.; Pennacchio, L.A.; Abolmaali, N.D.; Chavakis, E.; Reinheckel, T.; Zeiher, A.M.; Dimmeler, S. Cathepsin L is required for endothelial progenitor cell-induced neovascularization (2005), Nat. Med., 11, 206-213.
[Fairhead 2008a] Fairhead, M.; Kelly, S.M.; van der Walle, C.F. A heparin binding motif on the pro-domain of human procathepsin L mediates zymogen destabilization and activation (2008), Biochem. Biophys. Res. Commun., 366, 862-867.
[Goulet 2006] Goulet, B.; Truscott, M.; Nepveu, A. A novel proteolytically processed CDP/Cux isoform of 90 kDa is generated by cathepsin L (2006), Biol. Chem., 387, 1285-1293.
[Caserman 2006] Caserman, S.; Kenig, S.; Sloane, B.F.; Lah, T.T. Cathepsin L splice variants in human breast cell lines (2006), Biol. Chem., 387, 629-634.
[Ohshita 2006] Ohshita, T.; Hiroi, Y. Cathepsin L plays an important role in the lysosomal degradation of L-lactate dehydrogenase (2006), Biosci. Biotechnol. Biochem., 70, 2254-2261.
[Vicik 2006] Vicik, R.; Busemann, M.; Gelhaus, C.; Stiefl, N.; Scheiber, J.; Schmitz, W.; Schulz, F.; Mladenovic, M.; Engels, B.; Leippe, M.; Baumann, K.; Schirmeister, T. Aziridide-based inhibitors of cathepsin L: synthesis, inhibition activity, and docking studies (2006), ChemMedChem, 1, 1126-1141.
[Shingles 2007] Shingles, J.; Lilley, C.J.; Atkinson, H.J.; Urwin, P.E. Meloidogyne incognita: molecular and biochemical characterisation of a cathepsin L cysteine proteinase and the effect on parasitism following RNAi (2007), Exp. Parasitol., 115, 114-120.
[Hu 2007b] Hu, Y.; Morioka, K.; Itoh, Y. Hydrolysis of surimi paste from walleye pollock (Theragra chalcogramma) by cysteine proteinase cathepsin L and effect of the proteinase inhibitor (E-64) on gelation (2007), Food Chem., 104, 702-708.
[Liu 2006a] Liu, J.; Shi, G.P.; Zhang, W.Q.; Zhang, G.R.; Xu, W.H. Cathepsin L function in insect moulting: molecular cloning and functional analysis in cotton bollworm, Helicoverpa armigera (2006), Insect Mol. Biol., 15, 823-834.
[Liu 2006b] Liu, H.; Yin, L.; Zhang, N.; Li, S.; Ma, C. Purification and characterization of cathepsin L from the muscle of silver carp (Hypophthalmichthys molitrix) (2006), J. Agric. Food Chem., 54, 9584-9591.
[Spira 2007] Spira, D.; Stypmann, J.; Tobin, D.J.; Petermann, I.; Mayer, C.; Hagemann, S.; Vasiljeva, O.; Guenther, T.; Schuele, R.; Peters, C.; Reinheckel, T. Cell type-specific functions of the lysosomal protease cathepsin L in the heart (2007), J. Biol. Chem., 282, 37045-37052.
[Novinec 2007] Novinec, M.; Grass, R.N.; Stark, W.J.; Turk, V.; Baici, A.; Lenarcic, B. Interaction between human cathepsins K, L, and S and elastins: mechanism of elastinolysis and inhibition by macromolecular inhibitors (2007), J. Biol. Chem., 282, 7893-7902.
[Sever 2007] Sever, S.; Altintas, M.M.; Nankoe, S.R.; Moeller, C.C.; Ko, D.; Wei, C.; Henderson, J.; del Re, E.C.; Hsing, L.; Erickson, A.; Cohen, C.D.; Kretzler, M.; Kerjaschki, D.; Rudensky, A.; Nikolic, B.; Reiser, J. Proteolytic processing of dynamin by cytoplasmic cathepsin L is a mechanism for proteinuric kidney disease (2007), J. Clin. Invest., 117, 2095-2104.
[Chowdhury 2008] Chowdhury, S.F.; Joseph, L.; Kumar, S.; Tulsidas, S.R.; Bhat, S.; Ziomek, E.; Menard, R.; Sivaraman, J.; Purisima, E.O. Exploring inhibitor binding at the S subsites of cathepsin L (2008), J. Med. Chem., 51, 1361-1368.
[Funkelstein 2008] Funkelstein, L.; Toneff, T.; Hwang, S.R.; Reinheckel, T.; Peters, C.; Hook, V. Cathepsin L participates in the production of neuropeptide Y in secretory vesicles, demonstrated by protease gene knockout and expression (2008), J. Neurochem., 106, 384-391.
[Yang 2007] Yang, M.; Zhang, Y.; Pan, J.; Sun, J.; Liu, J.; Libby, P.; Sukhova, G.K.; Doria, A.; Katunuma, N.; Peroni, O.D.; Guerre-Millo, M.; Kahn, B.B.; Clement, K.; Shi, G.P. Cathepsin L activity controls adipogenesis and glucose tolerance (2007), Nat. Cell Biol., 9, 970-977.
[Fairhead 2008b] Fairhead, M.; van der Walle, C.F. The heavy-light chain loop of human cathepsin-L modulates its activity and stability (2008), Protein Pept. Lett., 15, 47-53.
[Lecaille 2007] Lecaille, F.; Chowdhury, S.; Purisima, E.; Broemme, D.; Lalmanach, G. The S2 subsites of cathepsins K and L and their contribution to collagen degradation (2007), Protein Sci., 16, 662-670.
[Pager 2006] Pager, C.T.; Craft, W.W.; Patch, J.; Dutch, R.E. A mature and fusogenic form of the Nipah virus fusion protein requires proteolytic processing by cathepsin L (2006), Virology, 346, 251-257.
[Zheng 2008] Zheng, X.; Chu, F.; Mirkin, B.L.; Sudha, T.; Mousa, S.A.; Rebbaa, A. Role of the proteolytic hierarchy between cathepsin L, cathepsin D and caspase-3 in regulation of cellular susceptibility to apoptosis and autophagy (2008), Biochim. Biophys. Acta, 1783, 2294-2300.
[Takahashi 2009] Takahashi, K.; Ueno, T.; Tanida, I.; Minematsu-Ikeguchi, N.; Murata, M.; Kominami, E. Characterization of CAA0225, a novel inhibitor specific for cathepsin L, as a probe for autophagic proteolysis (2009), Biol. Pharm. Bull., 32, 475-479.
[Irie 2008a] Irie, O.; Ehara, T.; Iwasaki, A.; Yokokawa, F.; Sakaki, J.; Hirao, H.; Kanazawa, T.; Teno, N.; Horiuchi, M.; Umemura, I.; Gunji, H.; Masuya, K.; Hitomi, Y.; Iwasaki, G.; Nonomura, K.; Tanabe, K.; Fukaya, H.; Kosaka, T.; Snell, C.R.; Hallett, A. Discovery of selective and nonpeptidic cathepsin S inhibitors (2008), Bioorg. Med. Chem. Lett., 18, 3959-3962.
[Irie 2008b] Irie, O.; Yokokawa, F.; Ehara, T.; Iwasaki, A.; Iwaki, Y.; Hitomi, Y.; Konishi, K.; Kishida, M.; Toyao, A.; Masuya, K.; Gunji, H.; Sakaki, J.; Iwasaki, G.; Hirao, H.; Kanazawa, T.; Tanabe, K.; Kosaka, T.; Hart, T.W.; Hallett, A. 4-Amino-2-cyanopyrimidines: novel scaffold for nonpeptidic cathepsin S inhibitors (2008), Bioorg. Med. Chem. Lett., 18, 4642-4646.
[Irie 2008c] Irie, O.; Kosaka, T.; Kishida, M.; Sakaki, J.; Masuya, K.; Konishi, K.; Yokokawa, F.; Ehara, T.; Iwasaki, A.; Iwaki, Y.; Hitomi, Y.; Toyao, A.; Gunji, H.; Teno, N.; Iwasaki, G.; Hirao, H.; Kanazawa, T.; Tanabe, K.; Hiestand, P.C.; Malcangio, M.; Fox, A.J.; Bevan, S.J.; Yaqoob, M.; Culshaw, A.J.; Hart, T.W.; Hallet, A. Overcoming hERG issues for brain-penetrating cathepsin S inhibitors: 2-cyanopyrimidines. Part 2 (2008), Bioorg. Med. Chem. Lett., 18, 5280-5284.
[Ayesa 2009] Ayesa, S.; Lindquist, C.; Agback, T.; Benkestock, K.; Classon, B.; Henderson, I.; Hewitt, E.; Jansson, K.; Kallin, A.; Sheppard, D.; Samuelsson, B. Solid-phase parallel synthesis and SAR of 4-amidofuran-3-one inhibitors of cathepsin S: effect of sulfonamides P3 substituents on potency and selectivity (2009), Bioorg. Med. Chem., 17, 1307-1324.
[Zhu 2008a] Zhu, B.W.; Zhao, L.L.; Sun, L.M.; Li, D.M.; Murata, Y.; Yu, L.; Zhang, L. Purification and characterization of a cathepsin L-like enzyme from the body wall of the sea cucumber Stichopus japonicus (2008), Biosci. Biotechnol. Biochem., 72, 1430-1437.
[dos Reis 2008] dos Reis, F.C.; Smith, B.O.; Santos, C.C.; Costa, T.F.; Scharfstein, J.; Coombs, G.H.; Mottram, J.C.; Lima, A.P. The role of conserved residues of chagasin in the inhibition of cysteine peptidases (2008), FEBS Lett., 582, 485-490.
[Mihelic 2008] Mihelic, M.; Dobersek, A.; Guncar, G.; Turk, D. Inhibitory fragment from the p41 form of invariant chain can regulate activity of cysteine cathepsins in antigen presentation (2008), J. Biol. Chem., 283, 14453-14460.
[Cailhier 2008] Cailhier, J.F.; Sirois, I.; Laplante, P.; Lepage, S.; Raymond, M.A.; Brassard, N.; Prat, A.; Iozzo, R.V.; Pshezhetsky, A.V.; Hebert, M.J. Caspase-3 activation triggers extracellular cathepsin L release and endorepellin proteolysis (2008), J. Biol. Chem., 283, 27220-27229.
[Yadav 2008] Yadav, M.R.; Shinde, A.K.; Chouhan, B.S.; Giridhar, R.; Menard, R. Peptidomimetic 2-cyanopyrrolidines as potent selective cathepsin L inhibitors (2008), J. Enzyme Inhib. Med. Chem., 23, 190-197.
[Ito 2009] Ito, H.; Watanabe, M.; Kim, Y.T.; Takahashi, K. Inhibition of rat liver cathepsins B and L by the peptide aldehyde benzyloxycarbonyl-leucyl-leucyl-leucinal and its analogues (2009), J. Enzyme Inhib. Med. Chem., 24, 279-286.
[Irie 2008d] Irie, O.; Kosaka, T.; Ehara, T.; Yokokawa, F.; Kanazawa, T.; Hirao, H.; Iwasaki, A.; Sakaki, J.; Teno, N.; Hitomi, Y.; Iwasaki, G.; Fukaya, H.; Nonomura, K.; Tanabe, K.; Koizumi, S.; Uchiyama, N.; Bevan, S.J.; Malcangio, M.; Gentry, C.; Fox, A.J.; Yaqoob, M.; Culshaw, A.J.; Allan Hallett, A.J. Discovery of orally bioavailable cathepsin S inhibitors for the reversal of neuropathic pain (2008), J. Med. Chem., 51, 5502-5505.
[Urbich 2008] Urbich, C.; Dernbach, E.; Roessig, L.; Zeiher, A.M.; Dimmeler, S. High glucose reduces cathepsin L activity and impairs invasion of circulating progenitor cells (2008), J. Mol. Cell. Cardiol., 45, 429-436.
[Shah 2008] Shah, P.P.; Myers, M.C.; Beavers, M.P.; Purvis, J.E.; Jing, H.; Grieser, H.J.; Sharlow, E.R.; Napper, A.D.; Huryn, D.M.; Cooperman, B.S.; Smith, A.B.; Diamond, S.L. Kinetic characterization and molecular docking of a novel, potent, and selective slow-binding inhibitor of human cathepsin L (2008), Mol. Pharmacol., 74, 34-41.
[Park 2009] Park, Y.; Kong, J.Y.; Cho, H. A furanquinone from Paulownia tomentosa stem for a new cathepsin K inhibitor (2009), Phytother. Res., 23, 1485-1488.
[See 2009] See, V.; Free, P.; Cesbron, Y.; Nativo, P.; Shaheen, U.; Rigden, D.J.; Spiller, D.G.; Fernig, D.G.; White, M.R.; Prior, I.A.; Brust, M.; Lounis, B.; Levy, R. Cathepsin L digestion of nanobioconjugates upon endocytosis (2009), ACS Nano, 3, 2461-2468.
[Ahn 2010] Ahn, S.J.; Sung, J.H.; Kim, N.Y.; Lee, A.R.; Jeon, S.J.; Lee, J.S.; Kim, J.K.; Chung, J.K.; Lee, H.H. Molecular cloning, expression, and characterization of cathepsin L from mud loach (Misgurnus mizolepis) (2010), Appl. Biochem. Biotechnol., 162, 1858-1871.
[Higgins 2010] Higgins, W.J.; Fox, D.M.; Kowalski, P.S.; Nielsen, J.E.; Worrall, D.M. Heparin enhances serpin inhibition of the cysteine protease cathepsin L (2010), J. Biol. Chem., 285, 3722-3729.
[Rodrigues 2010] Rodrigues, A.C.; Garcia, H.A.; Ortiz, P.A.; Cortez, A.P.; Martinkovic, F.; Paiva, F.; Batista, J.S.; Minervino, A.H.; Campaner, M.; Pral, E.M.; Alfieri, S.C.; Teixeira, M.M. Cysteine proteases of Trypanosoma (Megatrypanum) theileri: Cathepsin L-like gene sequences as targets for phylogenetic analysis, genotyping diagnosis (2010), Parasitol. Int., 59, 318-325.
[Diederich 2009] Diederich, S.; Dietzel, E.; Maisner, A. Nipah virus fusion protein: influence of cleavage site mutations on the cleavability by cathepsin L, trypsin and furin (2009), Virus Res., 145, 300-306.
[Costa 2012] Costa, T.F.; Reis, F.C.; Lima, A.P. Substrate inhibition and allosteric regulation by heparan sulfate of Trypanosoma brucei cathepsin L (2012), Biochim. Biophys. Acta, 1824, 493-501.
[Norbury 2011] Norbury, L.J.; Beckham, S.; Pike, R.N.; Grams, R.; Spithill, T.W.; Fecondo, J.V.; Smooker, P.M. Adult and juvenile Fasciola cathepsin L proteases: different enzymes for different roles (2011), Biochimie, 93, 604-611.
[Adams-Cioaba 2011] Adams-Cioaba, M.A.; Krupa, J.C.; Xu, C.; Mort, J.S.; Min, J. Structural basis for the recognition and cleavage of histone H3 by cathepsin L (2011), Nat. Commun., 2, 197.
[Janoir 2007] Janoir, C.; Pechine, S.; Grosdidier, C.; Collignon, A. Cwp84, a surface-associated protein of Clostridium difficile, is a cysteine protease with degrading activity on extracellular matrix proteins (2007), J. Bacteriol., 189, 7174-7180.
[ChapetonMontes 2011] ChapetonMontes, D.; Candela, T.; Collignon, A.; Janoir, C. Localization of the Clostridium difficile cysteine protease Cwp84 and insights into its maturation process (2011), J. Bacteriol., 193, 5314-5321.
[Sansri 2013] Sansri, V.; Changklungmoa, N.; Chaichanasak, P.; Sobhon, P.; Meemon, K. Molecular cloning, characterization and functional analysis of a novel juvenile-specific cathepsin L of Fasciola gigantica (2013), Acta Trop., 128, 76-84.
[Torkar 2013] Torkar, A.; Lenarcic, B.; Lah, T.; Dive, V.; Devel, L. Identification of new peptide amides as selective cathepsin L inhibitors: the first step towards selective irreversible inhibitors? (2013), Bioorg. Med. Chem. Lett., 23, 2968-2973.
[Lee 2012] Lee, A.R.; Bak, H.J.; Kim, N.Y.; Kim, M.S.; Go, H.J.; Han, J.W.; Ahn, S.J.; Park, N.G.; Chung, J.K.; Lee, H.H. Cloning, heterologous expression, and enzymatic characterization of cathepsin L from starfish (Asterina pectinifera) (2012), Biosci. Biotechnol. Biochem., 76, 2342-2346.
[Ramalho 2014] Ramalho, S.D.; De Sousa, L.R.; Nebo, L.; Maganhi, S.H.; Caracelli, I.; Zukerman-Schpector, J.; Lima, M.I.; Alves, M.F.; Da Silva, M.F.; Fernandes, J.B.; Vieira, P.C. Triterpenoids as novel natural inhibitors of human cathepsin L (2014), Chem. Biodivers., 11, 1354-1363.
[Pietra 2014] Pietra, D.; Borghini, A.; Ricci, C.; Bianucci, A.M. Enzyme kinetics studies on 29-kDa human liver cathepsin L (2014), Chem. Biol. Drug Des., 84, 648-658.
[Zhong 2012] Zhong, C.; Cai, Q.; Liu, G.; Sun, L.; Hara, K.; Su, W.; Cao, M. Purification and characterisation of cathepsin L from the skeletal muscle of blue scad (Decapterus maruadsi) and comparison of its role with myofibril-bound serine proteinase in the degradation of myofibrillar proteins (2012), Food Chem., 133, 1560-1568.
[Steverding 2012] Steverding, D.; Sexton, D.W.; Wang, X.; Gehrke, S.S.; Wagner, G.K.; Caffrey, C.R. Trypanosoma brucei: chemical evidence that cathepsin L is essential for survival and a relevant drug target (2012), Int. J. Parasitol., 42, 481-488.
[Wang 2013] Wang, Y.R.; Qin, S.; Han, R.; Wu, J.C.; Liang, Z.Q.; Qin, Z.H.; Wang, Y. Cathepsin L plays a role in quinolinic acid-induced NF-?b activation and excitotoxicity in rat striatal neurons (2013), PLoS ONE, 8, e75702.
[Sansri 2015] Sansri, V.; Meemon, K.; Changklungmoa, N.; Kueakhai, P.; Chantree, P.; Chaichanasak, P.; Lorsuwannarat, N.; Itagaki, T.; Sobhon, P. Protection against Fasciola gigantica infection in mice by vaccination with recombinant juvenile-specific cathepsin L (2015), Vaccine, 33, 1596-1601.
[Tamhane 2016] Tamhane, T.; Lllukkumbura, R.; Lu, S.; Maelandsmo, G.M.; Haugen, M.H.; Brix, K. Nuclear cathepsin L activity is required for cell cycle progression of colorectal carcinoma cells (2016), Biochimie, 122, 208-218 .
[Luo 2019] Luo, H.; Tie, L.; Cao, M.; Hunter, A.K.; Pabst, T.M.; Du, J.; Field, R.; Li, Y.; Wang, W.K. Cathepsin L causes proteolytic cleavage of chinese-hamster-ovary cell expressed proteins during processing and storage identification, characterization, and mitigation (2019), Biotechnol. Prog., 35, e2732 .
[Pranjol 2019] Pranjol, M.Z.I.; Gutowski, N.J.; Hannemann, M.; Whatmore, J.L. Cathepsin L induces proangiogenic changes in human omental microvascular endothelial cells via activation of the ERK1/2 pathway (2019), Curr. Cancer Drug Targets, 19, 231-242 .
[Korenc 2015] Korenc, M.; Lenarcic, B.; Novinec, M. Human cathepsin L, a papain-like collagenase without proline specificity (2015), FEBS J., 282, 4328-4340 .
[Sosnowski 2016] Sosnowski, P.; Turk, D. Caught in the act the crystal structure of cleaved cathepsin L bound to the active site of cathepsin L (2016), FEBS Lett., 590, 1253-1261 .
[Ma 2019] Ma, C.; Liang, K.; Tang, L.; He, S.; Liu, X.; He, M.; Li, Y. Identification and characteristics of a cathepsin L-like cysteine protease from Clonorchis sinensis (2019), Parasitol. Res., 118, 829-835 .
[BRENDA reference 755110] BRENDA reference 755110 
[Leon-Janampa 2019] Leon-Janampa, N.; Liendo, R.; Gilman, R.H.; Padilla, C.; Garcia, H.H.; Gonzales, A.; Sheen, P.; Pajuelo, M.J.; Zimic, M.; Zimic, M. Characterization of a novel cathepsin L-like protease from Taenia solium metacestodes for the immunodiagnosis of porcine cysticercosis (2019), Vet. Parasitol., 267, 9-16 .